Caption: In starved cells, glucose transporter mRNA and protein are restricted to the mother cell until the metaphase–anaphase transition. Upon refeeding with glucose, the HXT2 mRNA and protein are enriched in the daughter cell, conferring a growth advantage to the daughter cells. Appearance of glucose after starvation activates the Ras signaling pathway which then stimulates adenylate cyclase (Cyr1). Cyclic AMP alleviates repression of protein kinase A (PKA), which in turn promotes HXT2 mRNA partitioning, possibly by phosphorylating components of the nuclear pore complex (NPC). HXT2 mRNA partitioning to the daughters requires the cytoskeleton, spindle pole body (SPB), and nuclear segregation.
Paper: Helping daughters succeed: asymmetric distribution of glucose transporter mRNA. Allyson F O'Donnell, et al. EMBO J. 2019 May 15;38(10):e102063. PMC6517811, F1
Pathway figure: Helping daughters succeed: asymmetric distribution of glucose transporter mRNA
